RNF4: pathway-derived functional interactions
Reactome functional interaction network. Organism: Homo sapiens.

- RNF4 acts on [catalysis] ABRAXAS1, ATM, BABAM1, BABAM2, BARD1, BRCA1, BRCC3, H2AX, H3-4, H4C1, HERC2, KAT5, MDC1, MRE11, NBN, NSD2, PIAS4, RAD50, RNF168, RNF8, RPS27A, TP53BP1, UBA52, UBB, UBC, UBE2N, UBE2V2, UIMC1.
- RNF4 is acted on by [expression control] AR, TFAP2C.